Reaction: 1-20:5(5Z,8Z,11Z,14Z,17Z)-2-lysophosphatidylcholine + Triacylglycerol (16:0/16:0/18:3(6Z,9Z,12Z)) = Phosphatidylcholine(20:5(5Z,8Z,11Z,14Z,17Z)/18:3(6Z,9Z,12Z)) + 1,2-dihexadecanoyl-sn-glycerol
Not balanced or not checked.
Compounds:
- 1-20:5(5Z,8Z,11Z,14Z,17Z)-2-lysophosphatidylcholine (MNXM1091654; biggM:1agpc205)
- Triacylglycerol (16:0/16:0/18:3(6Z,9Z,12Z)) (MNXM1094175; biggM:tag160160183n6)
- Phosphatidylcholine(20:5(5Z,8Z,11Z,14Z,17Z)/18:3(6Z,9Z,12Z)) (MNXM1093801; biggM:pc205n3183n6)
- 1,2-dihexadecanoyl-sn-glycerol (MNXM3132; chebi:82929), C35H68O5, charge 0, SMILES CCCCCCCCCCCCCCCC(=O)OC[C@H](CO)OC(=O)CCCCCCCCCCCCCCC

The same reaction in each source database:
- BiGG: 1-20:5(5Z,8Z,11Z,14Z,17Z)-2-lysophosphatidylcholine + Triacylglycerol (16:0/16:0/18:3(6Z,9Z,12Z)) = 1,2-Diacyl-sn-glycerol (dihexadecanoyl, n-C16:0) + Phosphatidylcholine(20:5(5Z,8Z,11Z,14Z,17Z)/18:3(6Z,9Z,12Z))

Names: Phospholipid: diacylglycerol acyltransferase (16:0/16:0/18:3(6Z,9Z,12Z))

Source identifiers: BiGG PLDAGAT_PALM_PALM_GLNA_PC_7_c
MetaNetX MNXR162050
